Organism: Mus musculus

Receptors in cell-cell communication lists:
1. Il12rb2+Il27ra: listed by LIANA mouse consensus

Ligand: Il12a+Il27